An example of cellular nutrient–gene interaction mechanisms
A Nutrigenomics Approach Using RNA Sequencing Technology to Study Nutrient–Gene Interactions in Agricultural Animals. M Shamimul Hasan, et al. Curr Dev Nutr. 2019 Aug;3(8):nzz082. PMC6686084, F1

An example of cellular nutrient–gene interaction mechanisms. This diagram shows the regulation of gene expression by the available nutrients, nutrient metabolites, or nonnutrient compounds within a cell. For example, nutrients, such as Glc, become available in the circulatory system through either the digestion of feed ingredients or the metabolic degradation of chemical components of tissues (e.g., liver, adipose, and muscle). Multiple Glc sensing mechanisms coexist: extraorganismal, extracellular, and intracellular (). The extraorganismal Glc is sensed by oral taste receptors. With the extracellular mechanism, Glc is sensed by GLUT2 or GLUT4. With the intracellular mechanism, Glc is sensed by GCK. GCK further phosphorylates Glc to produce Glc-6-phosphate (Glc-6-P), which acts as a signaling molecule (metabolic messenger) to activate the downstream molecules and regulate the expression of genes (e.g., insulin, glycogen synthase, and glycogen phosphorylase) related to Glc metabolism (, ). Pathway [A] shows the role of Glc in insulin gene expression. Although multiple factors are involved in transcription of the insulin gene, Pdx-1 is a crucial one in pancreatic β-cells (). Glc is transported to pancreatic β-cells by GLUT2 and initiates the signaling to induce Pdx-1 phosphorylation and translocation into the nucleus, where it binds to the insulin gene promoter, resulting in increased insulin transcriptional activation and increased insulin secretion (, ). Pathways [B] and [C] show the roles of Glc and insulin in the expression of glycolytic and lipogenic genes in hepatocytes. Insulin first binds to insulin binding receptor, initiating the signaling to recruit GLUT2 or GLUT4. The active GLUT2 or GLUT4 carry Glc into the cell. An elevated concentration of Glc in hepatic and adipose cells can indirectly upregulate the expression of genes encoding Glc transporters, glycolytic enzymes (e.g., L-PK), and lipogenic enzymes (e.g., FAS, ACC, and SCD1), while repressing the expression of genes related to the gluconeogenic pathway, such as PEPCK (). ACC, acetyl-CoA carboxylase; FAS, fatty acid synthase; GCK, glucokinase; Glc, glucose; GLUT, Glc transporter; L-PK, L-type pyruvate kinase; Pdx-1, pancreatic duodenal homeobox factor-1; PEPCK, phosphoenolpyruvate carboxykinase; SCD1, stearoyl-CoA desaturase-1.

Automatic matches of the figure's words to Homo sapiens gene names (unchecked): GCK, FAS, SCD
